Menaquinone biosynthesis in Coxiella burnetii (strain CbuG_Q212) (Coxiella burnetii (strain Q212))

Class: Quinol/quinone metabolism

Sub-pathway: menaquinol from 1,4-dihydroxy-2-naphthoate
Step 2 of 2: Ubiquinone/menaquinone biosynthesis C-methyltransferase UbiE, gene ubiE (CbuG_2026), UniProt B6J3P6, EC 2.1.1.163, 2.1.1.201
  a 2-demethylmenaquinol + S-adenosyl-L-methionine = a menaquinol + S-adenosyl-L-homocysteine + H(+) [RHEA:42640]
  a 2-methoxy-6-(all-trans-polyprenyl)benzene-1,4-diol + S-adenosyl-L-methionine = a 5-methoxy-2-methyl-3-(all-trans-polyprenyl)benzene-1,4-diol + S-adenosyl-L-homocysteine + H(+) [RHEA:28286]
  Evidence for the pathway: by sequence model
